Reaction: (E)-4-coumaroyl-CoA (MNXM1363816) + delphinidin 3-O-beta-D-glucoside (MNXM1368204) + H(+) (MNXM1) = delphinidin 3-O-(6-O-(Z)-4-coumaroyl-beta-D-glucoside) (MNXM1364650) + CoA (MNXM727276)
Mass and charge balanced.
Compounds:
- (E)-4-coumaroyl-CoA (MNXM1363816; chebi:85008), C30H38N7O18P3S, charge -4, SMILES CC(C)(COP(=O)([O-])OP(=O)([O-])OC[C@H]1O[C@@H](N2C=NC3=C2N=CN=C3N)[C@H](O)[C@@H]1OP(=O)([O-])[O-])[C@@H](O)C(=O)NCCC(=O)NCCSC(=O)/C=C/C1=CC=C(O)C=C1
- delphinidin 3-O-beta-D-glucoside (MNXM1368204; chebi:144776), C21H20O12, charge 0, SMILES [O-]C1=C2C=C(O[C@@H]3O[C@H](CO)[C@@H](O)[C@H](O)[C@H]3O)C(C3=CC(O)=C(O)C(O)=C3)=[O+]C2=CC(O)=C1
- H(+) (MNXM1; mnx:PROTON), H, charge 1, SMILES [H+]
- delphinidin 3-O-(6-O-(Z)-4-coumaroyl-beta-D-glucoside) (MNXM1364650; chebi:75675), C30H27O14, charge 1, SMILES O=C(/C=C\C1=CC=C(O)C=C1)OC[C@H]1O[C@@H](OC2=CC3=C(C=C(O)C=C3O)[O+]=C2C2=CC(O)=C(O)C(O)=C2)[C@H](O)[C@@H](O)[C@@H]1O
- CoA (MNXM727276; chebi:57287), C21H32N7O16P3S, charge -4, SMILES CC(C)(COP(=O)([O-])OP(=O)([O-])OC[C@H]1O[C@@H](N2C=NC3=C2N=CN=C3N)[C@H](O)[C@@H]1OP(=O)([O-])[O-])[C@@H](O)C(=O)NCCC(=O)NCCS

The same reaction in each source database:
- KEGG: Delphinidin 3-O-glucoside + p-Coumaroyl-CoA <=> Delphinidin 3-(6-p-coumaroyl)glucoside + CoA

Names: 4-hydroxycinnamoyl-CoA:delphinidin-3-O-glucoside 6''-O-acyltransferase; anthocyanidin 3-O-glucoside 6''-O-acyltransferase
EC numbers: 2.3.1.215 (anthocyanidin 3-O-glucoside 6''-O-acyltransferase)
Source identifiers: KEGG R07929
MetaNetX MNXR196081
